Curated chemical-gene interactions, Comparative Toxicogenomics Database
Organism: Gallus gallus

The compound results in increased expression of protein:
- CYP1A1, CYP2C18, CYP2C23A (PMID 16714371)

The compound results in increased expression of mRNA:
- CYP1A1, CYP2C23A (PMID 16714371)

Interactions in context:
- the compound promotes the reaction [CYP1A1 protein affects the metabolism of Arachidonic Acid] (PMID 16714371)

Compound: Omeprazole (MeSH D009853)
